5-(3'-Carboxy-3'-oxopropenyl)-4,6-dihydroxypicolinate + NADPH + H+ <=> 5-(3'-Carboxy-3'-oxopropyl)-4,6-dihydroxypicolinate + NADP+
KEGG reaction R04910

## Equation
5-(3'-Carboxy-3'-oxopropenyl)-4,6-dihydroxypicolinate + NADPH + H+ <=> 5-(3'-Carboxy-3'-oxopropyl)-4,6-dihydroxypicolinate + NADP+

## Compounds
* NADPH (C00005, C21H30N7O17P3)
* NADP+ (C00006, C21H29N7O17P3)
* H+ (C00080, H)
* 5-(3'-Carboxy-3'-oxopropenyl)-4,6-dihydroxypicolinate (C05641, C10H7NO7)
* 5-(3'-Carboxy-3'-oxopropyl)-4,6-dihydroxypicolinate (C05656, C10H9NO7)

## Substrate-product pairs
* NADPH / NADP+ (RC00001)
* 5-(3'-Carboxy-3'-oxopropenyl)-4,6-dihydroxypicolinate / 5-(3'-Carboxy-3'-oxopropyl)-4,6-dihydroxypicolinate (RC01235)

## Pathways
* Tryptophan metabolism (map00380)

## Enzymes
* (EC 1.3.1.-)
